Organism: Homo sapiens
Source: OmniPath curated transcription factor targets

Targets, with the resources that list them (1):
- NFKB1 (nuclear factor kappa B subunit 1): KEGG

Transcription factor: S100A8 (S100 calcium binding protein A8)
